Organism: Methylorubrum extorquens (strain CM4 / NCIMB 13688) (Methylobacterium extorquens)

Sub-pathway: sulfite from sulfate
Step 1 of 3: Sulfate adenylyltransferase subunit 2, gene cysD (Mchl_2509), UniProt B7L0Y0, EC 2.7.7.4
  sulfate + ATP + H(+) = adenosine 5'-phosphosulfate + diphosphate [RHEA:18133]
  Evidence for the pathway: by sequence model
Step 1 of 3: Sulfate adenylyltransferase subunit 1, gene cysN (Mchl_2508), UniProt B7L0X9, EC 2.7.7.4
  sulfate + ATP + H(+) = adenosine 5'-phosphosulfate + diphosphate [RHEA:18133]
  Evidence for the pathway: by sequence model

Sub-pathway: hydrogen sulfide from sulfite (NADPH route)
Step 1 of 1: Sulfite reductase [NADPH] hemoprotein beta-component, gene cysI (Mchl_2513), UniProt B7L0Y4, EC 1.8.1.2
  hydrogen sulfide + 3 NADP(+) + 3 H2O = sulfite + 3 NADPH + 4 H(+) [RHEA:13801]
  Cofactors: siroheme, [4Fe-4S] cluster
  Function: Component of the sulfite reductase complex that catalyzes the 6-electron reduction of sulfite to sulfide. This is one of several activities required for the biosynthesis of L-cysteine from sulfate.
  Evidence for the pathway: by sequence model

Pathway: hydrogen sulfide biosynthesis (sulfur metabolism) in Methylorubrum extorquens (strain CM4 / NCIMB 13688) (Methylobacterium extorquens).
